Reaction: H(+) (MNXM1) [side 1] + ADP (MNXM40333) [side 1] + Carboxy-gliclazide (MNXM744664) [side 2] + phosphate (MNXM9) [side 1] = ATP (MNXM3) [side 1] + Carboxy-gliclazide (MNXM744664) [side 1] + H2O (WATER) [side 1]
Mass and charge balanced. Transport between compartments.

The same reaction in each source database:
- BiGG: ADP C10H12N5O10P2 [cytosol] + H+ [cytosol] + Phosphate [cytosol] + Carboxy-gliclazide [extracellular] = ATP C10H12N5O13P3 [cytosol] + H2O H2O [cytosol] + Carboxy-gliclazide [cytosol]

Names: Excretion of carboxy-gliclazide into bile

Source identifiers: BiGG CRGLZABCt
MetaNetX MNXR155351
